Dithioerythritol
Sus scrofa, Comparative Toxicogenomics Database, MeSH D004226

Effects on cell and tissue processes:
- Dithioerythritol inhibits the reaction [Mercuric Chloride results in increased ATP hydrolysis activity], in Mitochondria (PMID 27780711)
- Dithioerythritol inhibits the reaction [oxophenylarsine results in increased ATP hydrolysis activity], in Mitochondria (PMID 27780711)
- Dithioerythritol inhibits the reaction [Mercuric Chloride results in decreased mitochondrial electron transport, NADH to ubiquinone], in Mitochondria (PMID 27780711)
